# NikR regulon

Organism: Chlorobium ferrooxidans DSM 13031
Source: RegPrecise 3
Regulator type: Transcription factor
Regulation mode: repressor
Size: 4 genes in 1 operons
Method: comparative genomics reconstruction; positions are relative to the first gene's start codon

Regulated operons:
Operon ompN-nikMN-nikQ-nikO
  Site: GTAACAC-(13)-GTGCTAT at -75 (score 7.8)
  ompN (CferDRAFT_0979): Hypothetical outer membrane porin, nickel regulated
  nikMN (CferDRAFT_0980): Substrate-specific component NikM of nickel ECF transporter / Additional substrate-specific component NikN of nickel ECF transporter
  nikQ (CferDRAFT_0981): Transmembrane component NikQ of energizing module of nickel ECF transporter
  nikO (CferDRAFT_0982): ATPase component NikO of energizing module of nickel ECF transporter

Biological process: Nickel homeostasis
Effector: Nickel ion, (Ni2+)
Regulator family: NikR
Regulator locus tag: CferDRAFT_0978
Regulog: NikR - Chlorobiales
